Relations of Homo sapiens RPSAP9 in Comparative Toxicogenomics Database, through Pathway Commons

RPSAP9 is affected by benzo[a]pyrene [PMID 32234424]; chloropicrin [PMID 26352163].